A KEGG ortholog group

Pathways:
  Viral replication (map03240)

Functional classification:
  KEGG Orthology (KO) > Brite Hierarchies > Viral protein families > Viral proteins
  Viral proteins > dsDNA viruses (phages) > Escherichia phage

The ortholog described above: Straboviridae sliding clamp loader
KEGG ortholog K18945
Symbol: gp62

References:
  Zhuang Z et al. An alternative clamp loading pathway via the T4 clamp loader gp44/62-DNA complex. Biochemistry 45:7976-89 (2006) doi:10.1021/bi0601205
